IL17C
Organism: Homo sapiens
Protein name: Interleukin-17C

Receptors in cell-cell communication lists:
IL17RA+IL17RE: listed by CellChatDB (via LIANA), CellChatDB v2, CellPhoneDB (via LIANA), CellPhoneDB v5, Cellinker (via LIANA), ICELLNET (via LIANA), ICELLNET v2, LIANA consensus, OmniPath ligrecextra; IL17 signalling; secreted signaling; KEGG: hsa04060; Signaling by Interleukin; ligand-receptor; Cytokine: IL17 family; PMID 24011563, 25204502
IL17RE (Interleukin-17 receptor E): listed by CellTalkDB, ConnectomeDB2025, Guide to Pharmacology (via LIANA), LRdb, NicheNet v1, NicheNet v2, OmniPath ligrecextra, connectomeDB2020; secreted ligand; stimulation; PMID 21993849, 21993848
IL17RA (Interleukin-17 receptor A): listed by ConnectomeDB2025, Guide to Pharmacology (via LIANA), NicheNet v1, NicheNet v2, OmniPath ligrecextra, connectomeDB2020; secreted ligand; stimulation; PMID 21993848
IL17RC (Interleukin-17 receptor C): listed by Kirouac 2010 (via LIANA), OmniPath ligrecextra